MNXR183474: reaction in the MetaNetX namespace

Reaction: S-adenosyl-L-homocysteine (MNXM1102167) + 2-Methylthio-N6-dimethylallyladenine in tRNA (MNXM744133) = S-adenosyl-L-methionine (MNXM1363767) + 2-Thio-N6-dimethylallyladenine in tRNA (MNXM744135)
Not balanced or not checked.
Compounds:
- S-adenosyl-L-homocysteine (MNXM1102167; chebi:57856), C14H20N6O5S, charge 0, SMILES NC1=NC=NC2=C1N=CN2[C@@H]1O[C@H](CSCC[C@H]([NH3+])C(=O)[O-])[C@@H](O)[C@H]1O
- 2-Methylthio-N6-dimethylallyladenine in tRNA (MNXM744133; seedM:cpd31322)
- S-adenosyl-L-methionine (MNXM1363767; chebi:59789), C15H23N6O5S, charge 1, SMILES C[S+](CC[C@H]([NH3+])C(=O)[O-])C[C@H]1O[C@@H](N2C=NC3=C2N=CN=C3N)[C@H](O)[C@@H]1O
- 2-Thio-N6-dimethylallyladenine in tRNA (MNXM744135; seedM:cpd31324)

The same reaction in each source database:
- ModelSEED rxn40393: S-Adenosyl-L-methionine + 2-Thio-N6-dimethylallyladenine in tRNA = S-Adenosyl-homocysteine + H+ + 2-Methylthio-N6-dimethylallyladenine in tRNA
